EC 1.1.5.9: glucose 1-dehydrogenase (FAD, quinone) (BRENDA) (part 1 of 3)
Reaction: D-glucose + a quinone = D-glucono-1,5-lactone + a quinol
Class: Oxidoreductases > Acting on the CH-OH group of donors > With a quinone or similar compound as acceptor
Synonyms: D-glucose:acceptor 1-oxidoreductase, dehydrogenase, glucose (acceptor), dehydrogenase, glucose (Aspergillus), EC 1.1.99.10, FAD dependent glucose dehydrogenase, FAD glucose dehydrogenase, FAD-dependent GDH, FAD-dependent glucose dehydrogenase, FAD-GDH, FAD-glucose dehydrogenase, FAD-glucose dehydrogenases, FADGDH, flavin adenine dinucleotide dependent glucose dehydrogenase, flavin adenine dinucleotide-dependent glucose dehydrogenase, GDH, GDH-FAD, GLD, glucose dehydrogenase, glucose dehydrogenase (Aspergillus), glucose dehydrogenase (decarboxylating), thermostable GDH, thermostable glucose dehydrogenase
BRENDA pathways: glycogen metabolism
KEGG pathways: Biosynthesis of secondary metabolites; Pentose phosphate pathway
MetaCyc pathways: L-ascorbate biosynthesis VIII (engineered pathway); glucose and glucose-1-phosphate degradation; glucose degradation (oxidative)

Protein in Burkholderia cepacia: studied in [Yamaoka 2008, Yamaoka 2004, Okuda-Shimazaki 2008, Fapyane 2013, Shiota 2016, Yamashita 2013]; bacterial strain SM4 is used, isolated from a soil sample near a Japanese hot spring [Yamazaki 1999b, Sode 1996]
Natural substrates and products in Burkholderia cepacia: D-glucose + a quinone -> D-glucono-1,5-lactone + a quinol [Fapyane 2013]
Substrates and products in Burkholderia cepacia: D-glucose + 2,6-dichlorophenolindophenol -> D-glucono-1,5-lactone + reduced 2,6-dichlorophenolindophenol [Yamaoka 2008, Yamazaki 1999b, Yamaoka 2004, Sode 1996, Shiota 2016, Yamashita 2013]; D-glucose + acceptor -> D-glucono-1,5-lactone + reduced acceptor [Yamaoka 2008]; D-maltose + 2,6-dichlorophenolindophenol -> ? + reduced 2,6-dichlorophenolindophenol [Yamaoka 2008]; D-maltose + acceptor -> ? [Yamaoka 2008]; D-glucose + phenazine methosulfate -> D-glucono-1,5-lactone + reduced phenazine methosulfate [Yamazaki 1999b, Yamaoka 2004]; D-glucose + menadione -> D-glucono-1,5-lactone + menadiol [Fapyane 2013]; D-glucose + oxidized 2,6-dichlorophenol indophenol -> D-glucono-1,5-lactone + reduced 2,6-dichlorophenol indophenol [Fapyane 2013]; maltose + 2,6-dichlorophenolindophenol -> maltono-1,5-lactone + reduced 2,6-dichlorophenolindophenol [Yamashita 2013]
Cofactors in Burkholderia cepacia: FAD [Yamaoka 2008, Shiota 2016, Yamashita 2013]; FAD (dependent on, bound in the catalytic site) [Fapyane 2013]; [3Fe-4S]-center [Shiota 2016]
Inhibitors (-) in Burkholderia cepacia: Urea (urea causes a dose-dependent but reversible inhibition by dissoziation of the hetero-oligomeric enzyme comparable with the effect of heat-treatment, 3.5 M urea reduces GDH activity by 20%, 5 M urea by 80% and 8 M urea by ca. 90%) [Yamazaki 1999b]
KM in Burkholderia cepacia: 17 mM for D-glucose (A472F mutant, higher specificity toward glucose compared to the wild type enzyme, no activity towards maltose) [Yamaoka 2008]; 17 mM for glucose (FADGDH mutant A472F) [Yamaoka 2008]; 28 mM for D-glucose (N475D mutant, higher specificity toward glucose compared to the wild type enzyme, no activity towards maltose) [Yamaoka 2008]; 28 mM for glucose (FADGDH mutant N475D) [Yamaoka 2008]; 1.3 mM for D-glucose (at 40°C after preincubation of the enzyme at 70°C for 30 min) [Yamazaki 1999b]; 1.4 mM for phenazine methosulfate (at 40°C) [Yamazaki 1999b]; 2.5 mM for D-glucose (at 40°C) [Yamazaki 1999b]; 2.7 mM for phenazine methosulfate (at 40°C after preincubation of the enzyme at 70°C for 30 min) [Yamazaki 1999b]; 0.4638 mM for D-glucose (pH and temperature not specified in the publication) [Fapyane 2013]; 0.97 mM for D-glucose (wild type enzyme, at pH 7.0, temperature not specified in the publication) [Shiota 2016]; 0.99 mM for D-glucose (mutant enzyme C213S, at pH 7.0, temperature not specified in the publication) [Shiota 2016]
kcat in Burkholderia cepacia: 69.54 s-1 for D-glucose (pH and temperature not specified in the publication) [Fapyane 2013]
Specific activity in Burkholderia cepacia: 590 micromol/min/mg Vmax for the FADGDH mutant A472F [Yamaoka 2008]; 770 micromol/min/mg Vmax for the FADGDH mutant N475D [Yamaoka 2008]; 4 µmol/min/mg (A472F mutant towards maltose) [Yamaoka 2008]; 21 µmol/min/mg (N475D mutant towards maltose) [Yamaoka 2008]; 118 µmol/min/mg (N475D mutant towards glucose) [Yamaoka 2008]; 120 µmol/min/mg (A472F mutant towards glucose) [Yamaoka 2008]; 139 µmol/min/mg (wild type towards maltose) [Yamaoka 2008]; 430 µmol/min/mg (enzymatic activity of wild-type FADGDH in an assay with 40 mM maltose) [Yamaoka 2008]; 543 µmol/min/mg (wild type towards glucose) [Yamaoka 2008]; 950 µmol/min/mg (enzymatic activity of wild-type FADGDH in an assay with 40 mM glucose) [Yamaoka 2008]; 290 micromol/min/mg Vmax of oxidation of glucose at 40°C [Yamazaki 1999b]; 4.3 micromol/min/mg Vmax of oxidation of phenazine methosulfate at 40°C after preincubation of the enzyme at 70°C for 30 min [Yamazaki 1999b]; 470 micromol/min/mg Vmax of oxidation of phenazine methosulfate at 40°C [Yamazaki 1999b]; 66 micromol/min/mg Vmax of oxidation of glucose at 40°C after preincubation of the enzyme at 70°C for 30 min [Yamazaki 1999b]; 6 µmol/min/mg (at 75°C after preincubation of the enzyme at 70°C for 30 min) [Sode 1996]; 15 µmol/min/mg (at 70°C) [Sode 1996]; 45 µmol/min/mg (at 45°C) [Sode 1996]
Localisation in Burkholderia cepacia: membrane [Okuda-Shimazaki 2008, Sode 1996]
Variants in Burkholderia cepacia: A472C (site directed mutagenesis) [Yamaoka 2008]; A472D (site directed mutagenesis) [Yamaoka 2008]; A472E (site directed mutagenesis) [Yamaoka 2008]; A472F (site directed mutagenesis) [Yamaoka 2008]; A472F (mutant with higher substrate specificity for glucose in relation to maltose, constructed by site-directed mutagenesis) [Yamaoka 2008]; A472G (site directed mutagenesis) [Yamaoka 2008]; A472H (site directed mutagenesis) [Yamaoka 2008]; A472I (site directed mutagenesis) [Yamaoka 2008]; A472K (site directed mutagenesis) [Yamaoka 2008]; A472L (site directed mutagenesis) [Yamaoka 2008]; A472M (site directed mutagenesis) [Yamaoka 2008]; A472N (site directed mutagenesis) [Yamaoka 2008]; A472P (site directed mutagenesis) [Yamaoka 2008]; A472Q (site directed mutagenesis) [Yamaoka 2008]; A472R (site directed mutagenesis) [Yamaoka 2008]; A472S (site directed mutagenesis) [Yamaoka 2008]; A472T (site directed mutagenesis) [Yamaoka 2008]; A472V (site directed mutagenesis) [Yamaoka 2008]; A472W (site directed mutagenesis) [Yamaoka 2008]; A472Y (site directed mutagenesis) [Yamaoka 2008]; N475A (site directed mutagenesis) [Yamaoka 2008]; N475C (site directed mutagenesis) [Yamaoka 2008]; N475D (site directed mutagenesis) [Yamaoka 2008]; N475D (mutant with higher substrate specificity for glucose in relation to maltose, constructed by site-directed mutagenesis) [Yamaoka 2008]; N475E (site directed mutagenesis) [Yamaoka 2008]; N475F (site directed mutagenesis) [Yamaoka 2008]; N475G (site directed mutagenesis) [Yamaoka 2008]; N475H (site directed mutagenesis) [Yamaoka 2008]; N475I (site directed mutagenesis) [Yamaoka 2008]; N475K (site directed mutagenesis) [Yamaoka 2008]; N475L (site directed mutagenesis) [Yamaoka 2008]; N475M (site directed mutagenesis) [Yamaoka 2008]; N475P (site directed mutagenesis) [Yamaoka 2008]; N475Q (site directed mutagenesis) [Yamaoka 2008]; N475R (site directed mutagenesis) [Yamaoka 2008]; N475S (site directed mutagenesis) [Yamaoka 2008]; N475T (site directed mutagenesis) [Yamaoka 2008]; N475V (site directed mutagenesis) [Yamaoka 2008]; N475W (site directed mutagenesis) [Yamaoka 2008]; N475Y (site directed mutagenesis) [Yamaoka 2008]; the purified recombinnat enzyme is used as an anode catalyst for enzyme fuel cells, method, overview. The recombinant FAD-GDH is able to maintain its native glucose affinity during immobilization in the carbon nanotube and operation of enzyme fuel cells. Heterogeneous electron transfer coefficient of FAD-GDHmenadione on a glassy carbon electrode was 10.73/s [Fapyane 2013]
Variants in Burkholderia cepacia: C212S (inactive) [Shiota 2016]; C213S (the mutant shows 68% of wild type activity) [Shiota 2016]; C218S (inactive) [Shiota 2016]; C222S (inactive) [Shiota 2016]; S326C (the mutant shows reduced activity toward D-glucose and maltose compared to the wild type enzyme) [Yamashita 2013]; S326E (the mutant shows reduced activity toward D-glucose and maltose compared to the wild type enzyme) [Yamashita 2013]; S326G (the mutant shows reduced activity toward D-glucose and maltose compared to the wild type enzyme) [Yamashita 2013]; S326H (the mutant shows reduced activity toward D-glucose and increased activity with maltose compared to the wild type enzyme) [Yamashita 2013]; S326K (the mutant shows increased activity toward D-glucose compared to the wild type enzyme) [Yamashita 2013]; S326Q (the mutant shows reduced activity toward D-glucose and increased activity with maltose compared to the wild type enzyme) [Yamashita 2013]; S326Q/S365Y (the mutant is virtually non-reactive to maltose while retaining high D-glucose dehydrogenase activity) [Yamashita 2013]; S326R (the mutant shows reduced activity toward D-glucose and maltose compared to the wild type enzyme) [Yamashita 2013]; S326T (the mutant shows reduced activity toward D-glucose and maltose compared to the wild type enzyme) [Yamashita 2013]; S326V (the mutant shows reduced activity toward D-glucose and maltose compared to the wild type enzyme) [Yamashita 2013]; S326Y (the mutant shows reduced activity toward D-glucose and increased activity with maltose compared to the wild type enzyme) [Yamashita 2013]; S365A (the mutant shows reduced activity toward D-glucose and increased activity with maltose compared to the wild type enzyme) [Yamashita 2013]; S365C (the mutant shows reduced activity toward D-glucose and maltose compared to the wild type enzyme) [Yamashita 2013]; S365D (the mutant shows reduced activity toward D-glucose and maltose compared to the wild type enzyme) [Yamashita 2013]; S365E (the mutant shows reduced activity toward D-glucose and maltose compared to the wild type enzyme) [Yamashita 2013]; S365F (the mutant shows reduced activity toward D-glucose and increased activity with maltose compared to the wild type enzyme) [Yamashita 2013]; S365G (the mutant shows reduced activity toward D-glucose and maltose compared to the wild type enzyme) [Yamashita 2013]; S365H (the mutant shows reduced activity toward D-glucose and maltose compared to the wild type enzyme) [Yamashita 2013]
Variants in Burkholderia cepacia: S365I (the mutant shows reduced activity toward D-glucose and maltose compared to the wild type enzyme) [Yamashita 2013]; S365K (the mutant shows reduced activity toward D-glucose and maltose compared to the wild type enzyme) [Yamashita 2013]; S365L (the mutant shows reduced activity toward D-glucose and maltose compared to the wild type enzyme) [Yamashita 2013]; S365M (the mutant shows reduced activity toward D-glucose and maltose compared to the wild type enzyme) [Yamashita 2013]; S365N (the mutant shows reduced activity toward D-glucose and maltose compared to the wild type enzyme) [Yamashita 2013]; S365P (the mutant shows reduced activity toward D-glucose and maltose compared to the wild type enzyme) [Yamashita 2013]; S365Q (the mutant shows reduced activity toward D-glucose and maltose compared to the wild type enzyme) [Yamashita 2013]; S365R (the mutant shows reduced activity toward D-glucose and maltose compared to the wild type enzyme) [Yamashita 2013]; S365T (the mutant shows reduced activity toward D-glucose and maltose compared to the wild type enzyme) [Yamashita 2013]; S365V (the mutant shows reduced activity toward D-glucose and maltose compared to the wild type enzyme) [Yamashita 2013]; S365W (the mutant shows reduced activity toward D-glucose and maltose compared to the wild type enzyme) [Yamashita 2013]; S365Y (the mutant shows reduced activity compared to the wild type enzyme) [Yamashita 2013]; S365Y (the mutant shows strongly reduced activity toward D-glucose and maltose compared to the wild type enzyme) [Yamashita 2013]; S365Y/S326E (the mutant shows reduced activity compared to the wild type enzyme) [Yamashita 2013]; S365Y/S326G (the mutant shows reduced activity compared to the wild type enzyme) [Yamashita 2013]; S365Y/S326H (the mutant shows reduced activity compared to the wild type enzyme) [Yamashita 2013]; S365Y/S326K (the mutant shows reduced activity compared to the wild type enzyme) [Yamashita 2013]; S365Y/S326Q (the mutant shows reduced activity compared to the wild type enzyme) [Yamashita 2013]; S365Y/S326R (the mutant shows reduced activity compared to the wild type enzyme) [Yamashita 2013]; S365Y/S326T (the mutant shows reduced activity compared to the wild type enzyme) [Yamashita 2013]; S365Y/S326V (the mutant shows reduced activity compared to the wild type enzyme) [Yamashita 2013]
Subunits in Burkholderia cepacia: heteromer (SDS-PAGE, x * 67000, alpha-subunit, x * 43000, beta subunit, determined as cytochrome c via spectroscopic analyses) [Yamazaki 1999b]; heteromer (SDS-PAGE, X * 60000 (alpha-subunit), x * 40000 (beta-subunit), x * 18000 (gamma-subunit), x * 13000 (gamma-subunit)) [Yamaoka 2004]; heteromer (after preincubation at temperatures below 45°C: x * 67000 (alpha-subunit) x * 43000 (beta subunit), SDS-PAGE) [Sode 1996]; homooligomer (after preincubation at 70°C for 30 min: x * 67000 (alpha-subunit), SDS-PAGE) [Sode 1996]; dimer (1 * 59800 + 1 * 18000, SDS-PAGE) [Fapyane 2013]; x * 59832, catalytic subunit, calculated from amino acid sequence [Shiota 2016]
Molecular weight in Burkholderia cepacia: 43000 Da (SDS-PAGE, x * 67000, alpha-subunit, x * 43000, beta subunit, determined as cytochrome c via spectroscopic analyses) [Yamazaki 1999b]; 67000 Da (SDS-PAGE, x * 67000, alpha-subunit, x * 43000, beta subunit, determined as cytochrome c via spectroscopic analyses) [Yamazaki 1999b]; 13000 Da (SDS-PAGE, X * 60000 (alpha-subunit), x * 40000 (beta-subunit), x * 18000 (gamma-subunit), x * 13000 (gamma-subunit)) [Yamaoka 2004]; 18000 Da (SDS-PAGE, X * 60000 (alpha-subunit), x * 40000 (beta-subunit), x * 18000 (gamma-subunit), x * 13000 (gamma-subunit)) [Yamaoka 2004]; 40000 Da (SDS-PAGE, X * 60000 (alpha-subunit), x * 40000 (beta-subunit), x * 18000 (gamma-subunit), x * 13000 (gamma-subunit)) [Yamaoka 2004]; 60000 Da (SDS-PAGE, X * 60000 (alpha-subunit), x * 40000 (beta-subunit), x * 18000 (gamma-subunit), x * 13000 (gamma-subunit)) [Yamaoka 2004]; 43000 Da (after preincubation at temperatures below 45°C: x * 67000 (alpha-subunit) x * 43000 (beta subunit), SDS-PAGE) [Sode 1996]; 67000 Da (after preincubation at 70°C for 30 min: x * 67000 (alpha-subunit), SDS-PAGE) [Sode 1996]; 67000 Da (after preincubation at temperatures below 45°C: x * 67000 (alpha-subunit) x * 43000 (beta subunit), SDS-PAGE) [Sode 1996]; 85000 Da (after preincubation at 70°C for 30 min, native PAGE) [Sode 1996]; 350000 Da (native PAGE) [Sode 1996]; 380000 Da (gel filtration chromatography) [Sode 1996]; 18000 Da (1 * 59800 + 1 * 18000, SDS-PAGE) [Fapyane 2013]; 59800 Da (1 * 59800 + 1 * 18000, SDS-PAGE) [Fapyane 2013]; 60000 Da [Shiota 2016]
Temperature optimum in Burkholderia cepacia: 70 °C (after preincubation with 5.8 M urea for 30 min at 25°C) [Yamazaki 1999b]; 45 °C (enzyme activity shows a second peak at 70°C with 30% of maximal activity) [Sode 1996]; 75 °C (after preincubating the enzyme at 70°C for 30 min) [Sode 1996]
Temperature range in Burkholderia cepacia: 50-80 °C (after preincubation with 5.8 M urea for 30 min at 25°C) [Yamazaki 1999b]; 20-85 °C (20% of maximal activity at 20°C and 10% of maximal activity at 85°C, maximal activity is at 45°C with a second activity peak at 70°C (30% of maximal activity)) [Sode 1996]; 40-85 °C (after preincubation of the enzyme at 70°C for 30 min: 15% of maximal activity at 40°C and 50% of maximal activity at 85°C, maximal activity at 75°C) [Sode 1996]
Thermal stability in Burkholderia cepacia: 5-70 °C (enzyme is stable at temperatures between 5-37°C for 30 min, after incubating enzyme at 45°C for 30 min 40% of enzyme activity remains, at 70°C for 30 min 10% of enzyme activity remains) [Sode 1996]; 5-75 °C (after preincubation at 70°C for 30 min the enzyme is stable at temperatures between 5-50°C for 30 min, after incubating enzyme at 70°C for 30 min 70% of activity remains) [Sode 1996]
Cloning in Burkholderia cepacia: expressed as recombinant protein in Escherichia coli strain DH5alpha [Yamaoka 2008, Yamaoka 2004, Okuda-Shimazaki 2008]; expression in Escherichia coli [Yamaoka 2008]; expression in Escherichia coli strain BL21RIL, no GDH activity when cells expressing the alpha-subunit alone [Fapyane 2013]; expressed in Escherichia coli BL21 cells [Yamashita 2013]
Purification in Burkholderia cepacia: by DEAE-5PW and Superdex-200 10/300GL column chromatography [Yamaoka 2008]; recombinant enzyme from Escherichia coli strain BL21RIL [Fapyane 2013]; HisTrap nickel affinity chromatography [Shiota 2016]; DEAE-5PW column chromatography and Superdex-200 gel filtration [Yamashita 2013]
Application in Burkholderia cepacia: diagnostics (glucose sensor/glucose determination) [Yamaoka 2008]; biofuel production (use as anode enzyme in biofuel cells) [Okuda-Shimazaki 2008]
Names used in Burkholderia cepacia: FAD-dependent glucose dehydrogenase [Yamaoka 2008, Fapyane 2013]; FAD-dependent glucose dehydrogenase (FADGDH) [Yamaoka 2008]; FADGDH [Yamaoka 2008, Shiota 2016, Yamashita 2013]; glucose dehydrogenase [Yamaoka 2008, Yamazaki 1999b, Okuda-Shimazaki 2008]; GDH [Yamazaki 1999b, Yamaoka 2004, Okuda-Shimazaki 2008]; thermostable glucose dehydrogenase [Yamaoka 2004, Sode 1996]; thermostable GDH [Sode 1996]; FAD-GDH [Fapyane 2013]; FAD dependent glucose dehydrogenase [Shiota 2016]; FAD glucose dehydrogenase [Yamashita 2013]

Protein in Colletotrichum gloeosporioides: studied in [Zafar 2012a, Zafar 2012b]; anamorph Colletotrichum gloeosporoides [Sygmund 2011a, Sygmund 2011b]
Natural substrates and products in Colletotrichum gloeosporioides: D-glucose + a quinone -> D-glucono-1,5-lactone + a quinol [Zafar 2012a, Zafar 2012b, Sygmund 2011a, Sygmund 2011b]
Substrates and products in Colletotrichum gloeosporioides: 2-deoxy-D-glucose + a quinone -> 2-deoxy-D-glucono-1,5-lactone + a quinol [Zafar 2012a]; cellobiose + a quinone -> ? + a quinol (low activity) [Zafar 2012a]; D-xylose + ferricenium ion -> D-xylono-1,5-lactone + ferrocenium ion [Zafar 2012a, Sygmund 2011a]; glutamine + a quinone -> ? + a quinol (low activity) [Zafar 2012a]; substrate specificity, overview. Lactose, gluconic acid, mannose, mannitol, sorbitol, galactose, sucrose, maltose, arabinose, xylitol, rhamnose, fucose, trehalose, and fructose are poor or no substrates [Zafar 2012a]; D-glucose + ferricenium ion -> D-glucono-1,5-lactone + ferrocenium ion [Sygmund 2011a]; D-glucose + 1,4-benzoquinone -> D-glucono-1,5-lactone + 1,4-benzoquinol [Sygmund 2011b]; D-glucose + ferricenium hexafluorophosphate -> D-glucono-1,5-lactone + ferrocenium hexafluorophosphate [Sygmund 2011b]; D-glucose + ferricyanide -> D-glucono-1,5-lactone + ferrocyanide [Sygmund 2011b]; D-glucose + oxidized 2,6-dichlorophenol indophenol -> D-glucono-1,5-lactone + reduced 2,6-dichlorophenol indophenol [Sygmund 2011b]; suitable electron acceptors are quinones, phenoxy radicals, 2,6-dichloroindophenol, ferricyanide and ferrocenium hexafluorophosphate. Reduction of quinones and phenoxy radicals by extracellular enzyme, overview [Sygmund 2011b]
Cofactors in Colletotrichum gloeosporioides: FAD (dependent on) [Zafar 2012a, Zafar 2012b, Sygmund 2011a]; FAD (dependent on, non-covalently bound) [Sygmund 2011b]
KM in Colletotrichum gloeosporioides: 2-3 mM for D-xylose (recombinant enzyme, pH 7.5, 30°C) [Sygmund 2011a]; 10.1 mM for D-glucose (recombinant enzyme, pH 5.5, 30°C) [Sygmund 2011a]; 10.2 mM for D-glucose (native enzyme, pH 5.5, 30°C) [Sygmund 2011a]; 17.1 mM for D-glucose (recombinant enzyme, pH 7.5, 30°C) [Sygmund 2011a]; 19 mM for D-glucose (native enzyme, pH 7.5, 30°C) [Sygmund 2011a]; 21 mM for D-xylose (native enzyme, pH 5.5, 30°C) [Sygmund 2011a]; 24 mM for D-xylose (native enzyme, pH 7.5, 30°C) [Sygmund 2011a]; 26 mM for D-xylose (recombinant enzyme, pH 5.5, 30°C) [Sygmund 2011a]
kcat in Colletotrichum gloeosporioides: 40 s-1 for D-xylose (native enzyme, pH 5.5, 30°C) [Sygmund 2011a]; 53 s-1 for D-xylose (recombinant enzyme, pH 5.5, 30°C) [Sygmund 2011a]; 60 s-1 for D-xylose (native enzyme, pH 7.5, 30°C) [Sygmund 2011a]; 61 s-1 for D-xylose (recombinant enzyme, pH 7.5, 30°C) [Sygmund 2011a]; 179 s-1 for D-glucose (recombinant enzyme, pH 5.5, 30°C) [Sygmund 2011a]; 180 s-1 for D-glucose (native enzyme, pH 5.5, 30°C) [Sygmund 2011a]; 380 s-1 for D-glucose (native enzyme, pH 7.5, 30°C) [Sygmund 2011a]; 418 s-1 for D-glucose (recombinant enzyme, pH 7.5, 30°C) [Sygmund 2011a]
kcat/KM in Colletotrichum gloeosporioides: 1.9 mM-1 s-1 for D-xylose (native enzyme, pH 5.5, 30°C) [Sygmund 2011a]; 2 mM-1 s-1 for D-xylose (recombinant enzyme, pH 5.5, 30°C) [Sygmund 2011a]; 2.5 mM-1 s-1 for D-xylose (native enzyme, pH 7.5, 30°C) [Sygmund 2011a]; 2.7 mM-1 s-1 for D-xylose (recombinant enzyme, pH 7.5, 30°C) [Sygmund 2011a]; 17.6 mM-1 s-1 for D-glucose (native enzyme, pH 5.5, 30°C) [Sygmund 2011a]; 17.7 mM-1 s-1 for D-glucose (recombinant enzyme, pH 5.5, 30°C) [Sygmund 2011a]; 20 mM-1 s-1 for D-glucose (native enzyme, pH 7.5, 30°C) [Sygmund 2011a]; 24.5 mM-1 s-1 for D-glucose (recombinant enzyme, pH 7.5, 30°C) [Sygmund 2011a]
Specific activity in Colletotrichum gloeosporioides: 878 µmol/min/mg (pH and temperature not specified in the publication) [Zafar 2012a]; 836 µmol/min/mg (purified recombinant enzyme expressed from Pichia pastoris, pH 7.5, 30°C) [Sygmund 2011a]; 565 µmol/min/mg (purified enzyme with ferrocenium hexafluorophosphate, pH 5.5, 30°C) [Sygmund 2011b]; 840 µmol/min/mg (purified enzyme with 2,6-dichlorophenol indophenol , pH 5.5, 30°C) [Sygmund 2011b]
Function in Colletotrichum gloeosporioides: evolution (the enzyme belongs to the to the GMC family of oxidoreductases, phylogenetic analysis) [Sygmund 2011b]; physiological function (the enzyme from Glomerella cingulata might play a role in plant pathogenicity. The quinone and phenoxy radical reducing enzyme light act to neutralize the action of plant laccase, phenoloxidase or peroxidase activities, which are increased in infected plants to evade fungal attack) [Sygmund 2011b]
Localisation in Colletotrichum gloeosporioides: extracellular [Zafar 2012b, Sygmund 2011b]
Post-translational modification in Colletotrichum gloeosporioides: glycoprotein [Zafar 2012a, Sygmund 2011a]; glycoprotein (four potential N-glycosylation sites at N55, N233, N255 and N339) [Sygmund 2011b]
Variants in Colletotrichum gloeosporioides: the FAD-dependent glucose dehydrogenase is evaluated electrochemically connected to an osmium redox polymer [Os(4,4'-dimethyl-2,2'-bipyridine)2 (PVI)10Cl]+ on graphite electrode for possible use in glucose-based biosensors and biofuel cells, method and sensitivity, overview [Zafar 2012a]; glucose-oxidizing properties of the enzyme on spectrographic graphite electrodes and as a recognition element in glucose biosensors, immobilization on spectrographic graphite electrode's surface, method, overiew. The ratio of GcGDH/Os polymer and the overall loading of the enzyme electrode significantly affect the performance of the enzyme electrode for glucose oxidation. Best suited matiral is osmium redox polymer [Os(4,4'-dimethyl-2,2'-bipyridine)2 (PVI)10Cl]+, evaluation of different Os polymers, coupled assay method with glucose oxidase, EC 1.1.3.4,overview [Zafar 2012b]
Subunits in Colletotrichum gloeosporioides: x * 67000, deglycosylated recombinant enzyme expressed from Pichia pastoris, SDS-PAGE [Sygmund 2011a]; monomer (1 * 68000, deglycosylated enzyme, SDS-PAGE) [Sygmund 2011b]
Molecular weight in Colletotrichum gloeosporioides: 95000-135000 Da (recombinant enzyme) [Zafar 2012a]; 67000 Da (x * 67000, deglycosylated recombinant enzyme expressed from Pichia pastoris, SDS-PAGE) [Sygmund 2011a]; 68000 Da (1 * 68000, deglycosylated enzyme, SDS-PAGE) [Sygmund 2011b]; 95000-135000 Da (glycoprotein, native PAGE) [Sygmund 2011b]
pH optimum in Colletotrichum gloeosporioides: 7.4 (assay at) [Zafar 2012b]; 7.5 (recombinant enzyme) [Sygmund 2011a]; 5.5 (assay at with 2,6-dichlorophenol indophenol or ferrocenium hexafluorophosphate) [Sygmund 2011b]; 7.5 (assay at with 1,4-benzoquinone) [Sygmund 2011b]
Temperature optimum in Colletotrichum gloeosporioides: 30 °C (assay at) [Zafar 2012b, Sygmund 2011b]; 46 °C (recombinant enzyme expressed from Pichia pastoris) [Sygmund 2011a]
pI in Colletotrichum gloeosporioides: 5.6 (isoelectric focusing) [Sygmund 2011b]
pH stability in Colletotrichum gloeosporioides: 5-5.8 (pH-dependent thermal stability with the highest Tm values in the acidic range of pH 4.5 to pH 6.4. The maximum Tm value of 56°C is measured in 50 mM sodium acetate buffer pH 5.0 and in 50 mM MES buffer pH 5.8) [Sygmund 2011a]
Thermal stability in Colletotrichum gloeosporioides: 56 °C (pH-dependent thermal stability with the highest Tm values in the acidic range of pH 4.5 to pH 6.4. The maximum Tm value of 56°C is measured in 50 mM sodium acetate buffer pH 5.0 and in 50 mM MES buffer pH 5.8) [Sygmund 2011a]
Storage in Colletotrichum gloeosporioides: GcGDH/Os-polymer modified electrode under storage conditions of 50 mM phosphate buffer, pH 7.4, 4 °C, injection of 0.05 ml of a 5 mM glucose solution into the electrochemical cell for 6 days, the biosensor keeps more than 90% of its initial activity after the first day [Zafar 2012a]
Cloning in Colletotrichum gloeosporioides: recombinant expression in Pichia pastoris [Zafar 2012a, Zafar 2012b]; recombinant overexpression in Escherichia coli strains Rosetta 2, T7 Express and T7 Express (pGro7) and Pichia pastoris strain X-33, with a much higher expression level and 4800fold higher enzyme activity in Pichia pastoris, fed-batch cultivation of a Pichia pastoris transformant, method evaluation, overview [Sygmund 2011a]; DNA and amino acid sequence determination and analysis, phylogenetic analysis [Sygmund 2011b]
Purification in Colletotrichum gloeosporioides: recombinant enzyme from Pichia pastoris to homogeneity [Zafar 2012b]; recombinant enzyme from Pichia pastoris strain X-33 5.1fold by hydrophobic interaction and anion exchange chromatography [Sygmund 2011a]; native extracellular enzyme 23.7fold from culture supernatant by anion exchange and hydrophobic interaction chromatography, ammonium sulfate fractionation, and ultrafiltration [Sygmund 2011b]
Application in Colletotrichum gloeosporioides: analysis (possible use of the enzyme as amperometric glucose biosensor) [Zafar 2012a]
Names used in Colletotrichum gloeosporioides: FAD-dependent glucose dehydrogenase [Zafar 2012a, Sygmund 2011a, Sygmund 2011b]; FADGDH [Zafar 2012a]; flavin adenine dinucleotide-dependent glucose dehydrogenase [Zafar 2012a]; flavin adenine dinucleotide dependent glucose dehydrogenase [Zafar 2012b]; D-glucose:acceptor 1-oxidoreductase [Sygmund 2011a]

References:
[Yamaoka 2008] Yamaoka, H.; Yamashita, Y.; Ferri, S.; Sode, K. Site directed mutagenesis studies of FAD-dependent glucose dehydrogenase catalytic subunit of Burkholderia cepacia (2008), Biotechnol. Lett., 30, 1967-1972.
[Yamazaki 1999b] Yamazaki, T.; Tsugawa, W.; Sode, K. Subunit Analyses of a Novel Thermostable Glucose Dehydrogenase Showing Different Temperature Properties According to Its Quaternary Structure (1999), Appl. Biochem. Biotechnol., 77-79, 325-335.
[Yamaoka 2004] Yamaoka, H.; Ferri, S.; Fujikawa, M.; Sode, K. Essential role of the small subunit of thermostable glucose dehydrogenase from Burkholderia cepacia (2004), Biotechnol. Lett., 26, 1757-1761.
[Okuda-Shimazaki 2008] Okuda-Shimazaki, J.; Kakehi, N.; Yamazaki, T.; Tomiyama, M.; Sode, K. Biofuel cell system employing thermostable glucose dehydrogenase (2008), Biotechnol. Lett., 30, 1753-1758.
[Sode 1996] Sode, K.; Tsugawa, W.; Yamazaki, T.; Watanabe, M.; Ogasawara, N.; Tanaka, M. A novel thermostable glucose dehydrogenase varying temperature properties by altering its quaternary structures (1996), Enzyme Microb. Technol., 19, 82-85.
[Zafar 2012a] Zafar, M.N.; Beden, N.; Leech, D.; Sygmund, C.; Ludwig, R.; Gorton, L. Characterization of different FAD-dependent glucose dehydrogenases for possible use in glucose-based biosensors and biofuel cells (2012), Anal. Bioanal. Chem., 402, 2069-2077.
[Zafar 2012b] Zafar, M.N.; Wang, X.; Sygmund, C.; Ludwig, R.; Leech, D.; Gorton, L. Electron-transfer studies with a new flavin adenine dinucleotide dependent glucose dehydrogenase and osmium polymers of different redox potentials (2012), Anal. Chem., 84, 334-341.
[Sygmund 2011a] Sygmund, C.; Staudigl, P.; Klausberger, M.; Pinotsis, N.; Djinovic-Carugo, K.; Gorton, L.; Haltrich, D.; Ludwig, R. Heterologous overexpression of Glomerella cingulata FAD-dependent glucose dehydrogenase in Escherichia coli and Pichia pastoris (2011), Microb. Cell Fact., 10, 106.
[Sygmund 2011b] Sygmund, C.; Klausberger, M.; Felice, A.K.; Ludwig, R. Reduction of quinones and phenoxy radicals by extracellular glucose dehydrogenase from Glomerella cingulata suggests a role in plant pathogenicity (2011), Microbiology, 157, 3203-3212.
[Fapyane 2013] Fapyane, D.; Lee, S.J.; Kang, S.H.; Lim, D.H.; Cho, K.K.; Nam, T.H.; Ahn, J.P.; Ahn, J.H.; Kim, S.W.; Chang, I.S. High performance enzyme fuel cells using a genetically expressed FAD-dependent glucose dehydrogenase alpha-subunit of Burkholderia cepacia immobilized in a carbon nanotube electrode for low glucose conditions (2013), Phys. Chem. Chem. Phys., 15, 9508-9512.
[Shiota 2016] Shiota, M.; Yamazaki, T.; Yoshimatsu, K.; Kojima, K.; Tsugawa, W.; Ferri, S.; Sode, K. An Fe-S cluster in the conserved Cys-rich region in the catalytic subunit of FAD-dependent dehydrogenase complexes (2016), Bioelectrochemistry, 112, 178-183.
[Yamashita 2013] Yamashita, Y.; Ferri, S.; Huynh, M.L.; Shimizu, H.; Yamaoka, H.; Sode, K. Direct electron transfer type disposable sensor strip for glucose sensing employing an engineered FAD glucose dehydrogenase (2013), Enzyme Microb. Technol., 52, 123-128.